A biochemical reaction

Equation
all-trans-Pentaprenyl diphosphate <=> Somaliensene A + Diphosphate

Compounds
* Diphosphate (C00013, H4P2O7)
* all-trans-Pentaprenyl diphosphate (C04217, C25H44O7P2)
* Somaliensene A (C22841)

Name of this reaction: geranylfarnesyl-diphosphate diphosphate-lyase (cyclizing, somaliensene A-forming)
KEGG reaction R13231

Enzymes
* somaliensene A synthase (EC 4.2.3.216)
